MicroRNAs in the nuclear factor kappa B signaling pathways
MicroRNA Roles in the Nuclear Factor Kappa B Signaling Pathway in Cancer. Jin’en Wu, et al. Front Immunol. 2018;9:546. PMC5868594, Figure 2

A role of microRNAs (miRNAs) in the nuclear factor kappa B (NF-κB) signaling pathways. These two pathways rely on tumor necrosis factor (TNF), toll-like, interleukin (IL)-1, and EGF receptors (A), and BAFF reporter and CD40 (B), respectively, and they are activated or repressed by miRNAs. Activated NF-κB promotes or restrains the expression of tumor-associated genes.

Text mining of the figure suggests these Homo sapiens genes: TRADD, MYD88, TRAF2, TRAF3, TRAF5, RELB
